Organism: Homo sapiens
Source: Almen2009, classes

Members (10):
1. CYP1A2, CYP2S1, CYP2U1, CYP3A4, CYP3A43, CYP3A5, CYP4B1, CYP4F12, CYP4F8, CYP4X1

Category: 1.14.14